Organism: Saccharomyces cerevisiae S288C
Source: CYC2008 curated catalogue

Subunits:
- CDC28
- CLB1

Method: Traceable author statement
References: PMID 8319908

Complex: Cdc28p/Clb1p complex